11-cis-3-hydroxyretinol-RBPs (cpd21793) in ModelSEED biochemistry

formula C20H30O2R, charge 0; SMILES *~OC/C=C(C)/C=C\C=C(C)\C=C\C1=C(C)CC(O)CC1(C)C

Synonyms: an 11-cis-3-hydroxyretinol-[retinoid-binding protein]

MetaCyc 11-cis-3-hydroxyretinol-RBPs

Formed in:
- All-trans-3-hydroxyretinol-RBPs <=> 11-cis-3-hydroxyretinol-RBPs (rxn23625, EC 5.3.3.-)
Consumed in:
- NADP + 11-cis-3-hydroxyretinol-RBPs <=> NADPH + H+ + 11-cis-3-hydroxyretinal-RBPs (rxn23626, EC 1.1.1.-)